Organism: Homo sapiens
Source: CellTypist, cell subtype

Members (5):
- CD74, CSF2RA, OR2A25, SELENOP, TRBV10-2

Category: Kidney-resident macrophages